Pathway figure: Core components of the insulin signaling pathway
Paper: Comprehensive assessment of expression of insulin signaling pathway components in subcutaneous adipose tissue of women with and without polycystic ovary syndrome. Ning Xu, et al. J Clin Transl Endocrinol. 2015 Sep;2(3):99-104. PMC4517435, Fig. 1
Candidate Homo sapiens genes, from OCR of the figure and alias matching: PTEN, SHC1, SHC2, GRB2, IRS1, IRS2, PTPN1, SOS2, SOS1, PDPK1, NRAS, HRAS, KRAS, RAF1, AKT1, AKT3, AKT2, MAP2, MAP2K1, MAPK3, MAPK1, ELK1, MKNK1, MKNK2, GYS1, GYS2

Caption: Core components of the insulin signaling pathway. The metabolic (PI3K) and mitogenic (MAPK) limbs of the insulin signaling pathway were studied. The products of the 36 genes whose expression was analyzed are indicated. Names containing a slash indicate isoforms encoded by different genes. Flat arrows indicate inhibition. p = phosphate group; PIP3 = phosphatidylinositol (3,4,5)-trisphosphate. Full gene names are listed in .
